Data on one enzyme class from the literature (BRENDA) (part 1 of 2)
Reaction: phosphoenolpyruvate + N-acetyl-D-mannosamine + H2O = phosphate + N-acetylneuraminate

Reaction and mechanism:
- phosphoenolpyruvate + N-acetyl-D-mannosamine + H2O = phosphate + N-acetylneuraminate (mechanism, essential role for divalent metal ion as an electrophilic catalyst that activates the N-acetylmannosamine carbonyl prior to the addition of phosphoenolpyruvate); Neisseria meningitidis [Gunawan 2005]

Natural substrates and products:
- N-acetyl-D-mannosamine + phosphoenolpyruvate + H2O -> ? (the enzyme is involved in sialic acid synthesis); Neisseria meningitidis, Neisseria meningitidis PRM102, Streptococcus agalactiae [Masson 1983, Suryanti 2003]
- N-acetyl-D-mannosamine + phosphoenolpyruvate + H2O -> ? (the enzyme is necessary for the synthesis of N-acetylneuraminate which is required for synthesis of the capsular polysaccharide alpha(2-8)poly-N-acetylneuraminic acid. This polysaccharide is an essential virulence factor of the neuropathogenic bacteria); Escherichia coli, Escherichia coli K1 [Vann 1997]
- N-acetyl-D-mannosamine + phosphoenolpyruvate + H2O -> ? (the neuB genes appear to be involved in the biosynthesis of at least two distinct surface structures: lipooligosaccharide and flagella); Campylobacter jejuni, Campylobacter jejuni NCTC [Linton 2000]
- phosphoenolpyruvate + N-acetyl-D-mannosamine + H2O -> N-acetylneuraminate + phosphate; Neisseria meningitidis [Liu 2009]
- phosphoenolpyruvate + N-acetyl-D-mannosamine + H2O -> phosphate + N-acetylneuraminate; Neisseria meningitidis, Neisseria meningitidis MC58, Moritella viscosa [Joseph 2013, Berg 2015, Joseph 2014]
- phosphoenolpyruvate + N-acetyl-D-mannosamine + H2O => phosphate + N-acetylneuraminate; Idiomarina loihiensis, Idiomarina loihiensis L2-TR [Garcia Garcia 2015]

Substrates and products:
- arginine residues are present in the active site and are involved in substrate recognition and binding; Streptococcus agalactiae [Suryanti 2003]
- binding of phosphoenolpyruvate is associated with a change in the average conformation of enzyme NmeNANAS causing changes in flexibility in both AFPL domain and ManNAc binding loop; Neisseria meningitidis, Neisseria meningitidis MC58 [Joseph 2014]
- enzyme catalyzes the condensation of the si face of phosphoenolpyruvate with the aldehyde sugar; Campylobacter jejuni [Sundaram 2004]
- the enzyme shows activity towards 2-acetamido-4-O-acetyl-2-deoxy-D-mannopyranose resulting in formation of 4-O-acetyl-ManNAc; Idiomarina loihiensis, Idiomarina loihiensis L2-TR [Garcia Garcia 2015]
- 2-acetamido-6-azido-2,6-dideoxy-D-mannose + phosphoenolpyruvate + H2O -> 5-acetamido-9-azido-3,5,9-trideoxy-D-glycero-D-galacto-2-nonulosonic acid + phosphate; Neisseria meningitidis, Neisseria meningitidis 60E [Brossmer 1980]
- N-acetyl-D-galactosamine + phosphoenolpyruvate + H2O -> ? (15% of the activity with N-acetyl-D-mannosamine); Streptococcus agalactiae [Suryanti 2003]
- N-acetyl-D-mannosamine + phosphoenolpyruvate + H2O -> N-acetylneuraminate + phosphate; Neisseria meningitidis, Neisseria meningitidis PRM102, Neisseria meningitidis 60E, Escherichia coli, Escherichia coli K1-M12, Campylobacter jejuni, Campylobacter jejuni NCTC, Streptococcus agalactiae [Masson 1983, Brossmer 1980, Komaki 1997, Tabata 2002, Hwang 2002, Linton 2000, Suryanti 2003, Hao 2005, Fierfort 2008]
- N-acetyl-D-mannosamine + phosphoenolpyruvate + H2O -> N-acetylneuraminate + phosphate (specific for); Escherichia coli, Escherichia coli K1 [Vann 1997]
- N-acetyl-D-mannosamine + phosphoenolpyruvate + H2O => N-acetylneuraminate + phosphate (specific for); Neisseria meningitidis [Blacklow 1962]
- N-acetyl-D-mannosamine + phosphoenolpyruvate + H2O => N-acetylneuraminate + phosphate (the reaction strongly favors the formation of N-acetylneuraminic acid and appears to be irreversible); Neisseria meningitidis [Blacklow 1962]
- phosphoenolpyruvate + N-acetyl-D-mannosamine + H2O -> phosphate + N-acetylneuraminate; Campylobacter jejuni, Escherichia coli, Escherichia coli K1 [Sundaram 2004, Yang 2017]
- phosphoenolpyruvate + N-butanoyl-D-mannosamine + H2O -> phosphate + N-butanoylneuraminate; Campylobacter jejuni [Sundaram 2004]
- phosphoenolpyruvate + N-pentanoyl-D-mannosamine + H2O -> phosphate + N-pentanoylneuraminate; Campylobacter jejuni [Sundaram 2004]
- phosphoenolpyruvate + N-propanoyl-D-mannosamine + H2O -> phosphate + N-propanoylneuraminate; Campylobacter jejuni [Sundaram 2004]

Metals and ions:
- no metal ion requirement; Escherichia coli [Komaki 1997]
- Co2+ (0.1 mM, 122% of initial activity); Campylobacter jejuni [Sundaram 2004]
- Co2+ (1 mM stimulates around 2fold, the enzyme is dependent on the presence of metal ions such as Mg2+, Mn2+ or Co2+); Streptococcus agalactiae [Suryanti 2003]
- Co2+ (1 mM, 271% relative activity compared to Mg2+); Neisseria meningitidis [Hao 2005]
- Co2+ (activates and stabilizes at low and inhibits at higher concentrations); Moritella viscosa [Berg 2015]
- Co2+ (at optimal concentration 50% of the activation with Mg2+); Neisseria meningitidis [Blacklow 1962]
- Co2+ (slightly activating at 1 mM); Idiomarina loihiensis [Garcia Garcia 2015]
- Mg2+ (0.1 mM, 101% of initial activity); Campylobacter jejuni [Sundaram 2004]
- Mg2+ (1 mM, required for 100% activity); Neisseria meningitidis [Hao 2005]
- Mg2+ (at optimal concentration 50% of the activation with Mg2+); Neisseria meningitidis [Blacklow 1962]
- Mg2+ (divalent metal required, optimal activity with Mn2+ or Mg2+); Escherichia coli [Vann 1997]
- Mg2+ (requires Mn2+ or Mg2+, activates and stabilizes); Moritella viscosa [Berg 2015]
- Mg2+ (the enzyme is dependent on the presence of metal ions such as Mg2+, Mn2+ or Co2+); Streptococcus agalactiae [Suryanti 2003]
- Mn2+ (0.1 mM, 150% of initial activity); Campylobacter jejuni [Sundaram 2004]
- Mn2+ (1 mM stimulates around 2fold, the enzyme is dependent on the presence of metal ions such as Mg2+, Mn2+ or Co2+); Streptococcus agalactiae [Suryanti 2003]
- Mn2+ (1 mM, 115% relative activity compared to Mg2+); Neisseria meningitidis [Hao 2005]
- Mn2+ (Mn2+ is most effective, optimal concentration: 5 mM); Neisseria meningitidis [Blacklow 1962]
- Mn2+ (divalent metal required); Neisseria meningitidis, Escherichia coli [Blacklow 1962, Vann 1997]
- Mn2+ (optimal activity with Mn2+ or Mg2+); Escherichia coli [Vann 1997]
- Mn2+ (required, increases the enzyme stability, binding of Mn2+ is associated with a change in the average conformation of enzyme NmeNANAS); Neisseria meningitidis [Joseph 2014]
- Mn2+ (requires Mn2+ or Mg2+, activates and stabilizes); Moritella viscosa [Berg 2015]
- Mn2+ (slightly activating at 1 mM); Idiomarina loihiensis [Garcia Garcia 2015]

Activators (+):
- glutathione (required for maximal activity); Neisseria meningitidis [Blacklow 1962]

Inhibitors (-):
- no or poor effect by Mg2+ and Ca2+ at 1 mM; Idiomarina loihiensis [Garcia Garcia 2015]
- 5-(carboxyamino)-3,5-dideoxy-2-O-phosphono-D-erythro-L-manno-nononic acid (residues Glu25, Gln55, Asn74, Thr110, Phe112, Lys129, Asn184, Tyr186, Ser213, His215, Glu234, Phe288, and Arg314 amino acids are in close proximity and have essential interactions with the ligand); Neisseria meningitidis [Alwassil 2019]
- 5-acetamido-4,6,7,8,9-pentahydroxy-2-phosphorylnonanoic acid ditriethylammonium salt (4.5/1 mixture of 2S-inhibitor/2R-inhibitor, competitive inhibitor against phosphoenolpyruvate); Neisseria meningitidis [Liu 2009]
- AgNO3 (1 mM, 61% inhibition); Escherichia coli [Komaki 1997]
- Co2+ (stabilizes at low and inhibits at higher concentrations); Moritella viscosa [Berg 2015]
- Cu2+ (1 mM CuCl2, 29% inhibition); Escherichia coli [Komaki 1997]
- Cu2+ (10 mM CuCl2, 90% inhibition); Streptococcus agalactiae [Suryanti 2003]
- EDTA (1 or 10 mM, 97% inhibition); Streptococcus agalactiae [Suryanti 2003]
- EDTA (10 mM, complete inhibition); Neisseria meningitidis, Campylobacter jejuni [Blacklow 1962, Sundaram 2004]
- EDTA (slightly inhibitory at 1 mM); Idiomarina loihiensis [Garcia Garcia 2015]
- ethyl 3-benzoyl-2,7-dimethyl indolizine-1-carboxylate (inhibitor identified by molecular modeling. The compound shows important polar interactions with the Mn2+ ion, as well as with the Gln55, Asn184, and Arg314 residues); Neisseria meningitidis [Alwassil 2019]
- Fe2+ (1 mM FeCl2, 40% inhibition); Streptococcus agalactiae [Suryanti 2003]
- HgCl2 (at 0.01 mM 85% inhibition, at 0.1 mM complete inhibition); Escherichia coli [Komaki 1997]
- hydroxylamine (1 mM, 23% inhibition); Escherichia coli [Komaki 1997]
- Iodine (1 mM, 30% inhibition); Escherichia coli [Komaki 1997]
- K+ (1 mM KCl, 92% inhibition); Streptococcus agalactiae [Suryanti 2003]
- K+ (27% inhibition at 1 mM); Idiomarina loihiensis [Garcia Garcia 2015]
- Li+ (1 mM LiCl, 30% inhibition); Streptococcus agalactiae [Suryanti 2003]
- N-bromosuccinimide (1 mM, 24% inhibition); Escherichia coli [Komaki 1997]
- Na+ (1 mM NaCl, 20% inhibition); Streptococcus agalactiae [Suryanti 2003]
- Na+ (slightly inhibitory at 1 mM); Idiomarina loihiensis [Garcia Garcia 2015]
- PCMB (1 mM, complete inhibition); Escherichia coli [Komaki 1997]
- Phenylglyoxal (N-acetylmannosamine or phosphoenolpyruvate protect); Streptococcus agalactiae [Suryanti 2003]
- Semicarbazide (1 mM, 20% inhibition); Escherichia coli [Komaki 1997]
- Zn2+ (0.1 mM, 68% of initial activity); Campylobacter jejuni [Sundaram 2004]
- Zn2+ (1 mM ZnCl2, 80% inhibition); Streptococcus agalactiae [Suryanti 2003]

Ki:
- 0.0031 mM for 5-acetamido-4,6,7,8,9-pentahydroxy-2-phosphorylnonanoic acid ditriethylammonium salt (4.5/1 mixture of 2S-inhibitor/2R-inhibitor, a 1.2/1 mixture of 2S-inhibitor/2R-inhibitor requires a 2.5-fold lower total inhibitor concentration, 37°C, 100 mM Tris-HCl buffer, pH 7.0, 1 mM MnCl2, 50 microM to 1 mM phosphoenolpyruvate, His-tagged enzyme, purine nucleoside phosphorylase, 200 mircoM 2-amino-6-mercapto-7-methylpurine ribonucleoside); Neisseria meningitidis [Liu 2009]

KM:
- Michaelis-Menten kinetics, overview; Moritella viscosa [Berg 2015]
- coupled assay to monitor enzyme kinetics; Neisseria meningitidis [Gunawan 2005]
- kinetic analysis of wild-ype and mutant enzymes, no kinetic activity can be observed for mutant G272Term with phosphoenolpyruvate, binding constants for wild-type, overview; Neisseria meningitidis [Joseph 2014]
- 0.04 mM for phosphoenolpyruvate (pH 8.2, 37°C); Escherichia coli [Komaki 1997]
- 0.042 mM for phosphoenolpyruvate; Neisseria meningitidis [Blacklow 1962]
- 0.042 mM for phosphoenolpyruvate (pH 8.2, 37°C); Escherichia coli [Komaki 1997]
- 0.157 mM for phosphoenolpyruvate (37°C, 100 mM Tris-HCl buffer, pH 7.0, 1 mM MnCl2, 50 microM to 1 mM phosphoenolpyruvate, His-tagged enzyme, purine nucleoside phosphorylase, 200 mircoM 2-amino-6-mercapto-7-methylpurine ribonucleoside); Neisseria meningitidis [Liu 2009]
- 0.8 mM for phosphoenolpyruvate (pH 7.3, 30°C, recombinant enzyme); Moritella viscosa [Berg 2015]
- 11.6 mM for N-acetyl-D-mannosamine (the reaction mixture contains 1 mM MgCl2 in 50 mM Tris-acetate buffer, pH 7.5, at 37°C); Neisseria meningitidis [Hao 2005]
- 15 mM for N-butanoyl-D-mannosamine (pH 8.0, 37°C); Campylobacter jejuni [Sundaram 2004]
- 17.6 mM for N-acetyl-D-mannosamine (pH 8.0, 37°C); Campylobacter jejuni [Sundaram 2004]
- 18 mM for N-acetyl-D-mannosamine (pH 7.3, 30°C, recombinant enzyme); Moritella viscosa [Berg 2015]
- 31.1 mM for N-pentanoyl-D-mannosamine (pH 8.0, 37°C); Campylobacter jejuni [Sundaram 2004]
- 5.5 mM for N-propanoyl-D-mannosamine (pH 8.0, 37°C); Campylobacter jejuni [Sundaram 2004]
- 5.6 mM for N-acetyl-D-mannosamine (pH 8.2, 37°C); Escherichia coli [Komaki 1997]
- 6.25 mM for N-acetyl-D-mannosamine; Neisseria meningitidis [Blacklow 1962]
- 6.25 mM for N-acetyl-D-mannosamine (pH 8.2, 37°C); Escherichia coli [Komaki 1997]
- 7.3 mM for phosphoenolpyruvate (pH 8.0, 37°C); Campylobacter jejuni [Sundaram 2004]

kcat:
- 0.8 s-1 for N-pentanoyl-D-mannosamine (pH 8.0, 37°C); Campylobacter jejuni [Sundaram 2004]
- 0.83 s-1 for N-acetyl-D-mannosamine (the reaction mixture contains 1 mM MgCl2 in 50 mM Tris-acetate buffer, pH 7.5, at 37°C); Neisseria meningitidis [Hao 2005]
- 11.8 s-1 for N-propanoyl-D-mannosamine (pH 8.0, 37°C); Campylobacter jejuni [Sundaram 2004]
- 19 s-1 for phosphoenolpyruvate (pH 8.0, 37°C); Campylobacter jejuni [Sundaram 2004]
- 19.9 s-1 for N-acetyl-D-mannosamine (pH 8.0, 37°C); Campylobacter jejuni [Sundaram 2004]
- 3.5 s-1 for N-butanoyl-D-mannosamine (pH 8.0, 37°C); Campylobacter jejuni [Sundaram 2004]
- 3.72 s-1 for N-acetyl-D-mannosamine (pH 7.3, 30°C, recombinant enzyme); Moritella viscosa [Berg 2015]
- 3.75 s-1 for phosphoenolpyruvate (pH 7.3, 30°C, recombinant enzyme); Moritella viscosa [Berg 2015]

Specific activity:
- 0.000416 µmol/min/mg; Escherichia coli [Vann 1997]
- 0.06 µmol/min/mg; Neisseria meningitidis [Blacklow 1962]
- 1.018 µmol/min/mg (pH 8.0, 37°C); Campylobacter jejuni [Sundaram 2004]
- 17.93 µmol/min/mg (mutant C914T, pH 7.0, 37°C); Escherichia coli [Yang 2017]
- 26.5 µmol/min/mg (mutant G1018A, pH 7.0, 37°C); Escherichia coli [Yang 2017]
- 27.47 µmol/min/mg (mutant C914T/G1018A, pH 7.0, 37°C); Escherichia coli [Yang 2017]
- 28.11 µmol/min/mg (wild-type, pH 7.0, 37°C); Escherichia coli [Yang 2017]
- 28.96 µmol/min/mg (mutant G283A, pH 7.0, 37°C); Escherichia coli [Yang 2017]
- 30.76 µmol/min/mg (mutant T74C, pH 7.0, 37°C); Escherichia coli [Yang 2017]
- 32.48 µmol/min/mg (mutant T74C/A506G, pH 7.0, 37°C); Escherichia coli [Yang 2017]
- 35.71 µmol/min/mg (mutant A506G/G420A, pH 7.0, 37°C); Escherichia coli [Yang 2017]
- 487 µmol/min/mg; Escherichia coli [Komaki 1997]

Function:
- a complex hydrogen-bonding relay links the roles of the catalytic and AFPL domains across subunit boundaries, analyzed by small angle X-ray scattering, molecular dynamics simulations, and amino acid substitutions, overview; Neisseria meningitidis [Joseph 2014]
- residue Arg314 is essential for catalysis, the delocalized positively charged guanidinium functionality of this residue provides steering of the sugar substrate ManNAc for suitable placement in the active site and thus reaction with phosphoenolpyruvate; Neisseria meningitidis [Joseph 2013]
- malfunction (a truncated variant of the enzyme lacking the C-terminal AFPL domain is soluble and catalytically inactive, loss of the AFPL domain destabilizes the dimeric form of the enzyme. The AFPL domain plays a critical role for both the catalytic function and quaternary structure stability of N-acetylneuraminic acid synthase. phosphoenolpyruvate has a major effect on the thermal stability of the enzyme and loss of the AFPL domain in mutant G272Term eliminates this property); Neisseria meningitidis [Joseph 2014]
- malfunction (biallelic mutations in gene NANS, the gene encoding N-acetylneuraminic acid synthase, in nine individuals causes infantile-onset severe developmental delay and skeletal dysplasia. The main clinical features of the disorder included a prenatal history that is unremarkable in all patients except for one, in whom prenatal hydrocephalus is diagnosed. Patient body fluids show an elevation in N-acetyl-D-mannosamine levels, and patient-derived fibroblasts have reduced enzyme activity and are unable to incorporate sialic acid precursors into sialylated glycoproteins, phenotypes, overview); Homo sapiens [van Karnebeek 2016]
- malfunction (knockdown of nansa in zebrafish embryos results in abnormal skeletal development, but with normal sialylation of plasma proteins, and exogenously added sialic acid partially rescues the skeletal phenotype); Danio rerio [van Karnebeek 2016]
- metabolism (formation of sialic acid or N-acetylneuraminic acid to produce a capsular polysacccharide of polysialic acid to evade the host's immune system by mimicking its own cell surface polysaccharides); Neisseria meningitidis [Liu 2009]
- physiological function (enzyme-mediated synthesis of sialic acid is required for early brain development and skeletal growth); Danio rerio [van Karnebeek 2016]
- physiological function (key enzyme in microorganisms for producing N-acetylneuraminic acid through the irreversible condensation of N-acetylmannosamine and phosphoenolpyruvate); Idiomarina loihiensis [Garcia Garcia 2015]
- physiological function (sialic acid N-acetylneuraminic acid (NANA) has a key role in the pathogenesis of a select number of neuroinvasive bacteria such as Neisseria meningitidis. These pathogens coat themselves with polysialic acids, mimicking the exterior surface of mammalian cells and consequentially concealing the bacteria from the host's immune system. N-acetylneuraminic acid is synthesized in bacteria by the homodimeric enzyme NANA synthase (NANAS), which catalyzes a condensation reaction between phosphoenolpyruvate (PEP) and N-acetylmannosamine); Neisseria meningitidis [Joseph 2013]

Localisation:
- cytoplasm; Neisseria meningitidis [Masson 1983]

Source tissue:
- bone; Homo sapiens, Danio rerio [van Karnebeek 2016]
- brain; Homo sapiens, Danio rerio [van Karnebeek 2016]

Variants:
- generation of a truncated variant of enzyme NANAS which lacks the C-terminal AFPL domain, G272Term by inserting a stop codon. The truncation is made at residue Gly272 prior to the linker region; Neisseria meningitidis [Joseph 2014]
- A506G/G420A (increase in specific activity); Escherichia coli [Yang 2017]
- C182A (no activity); Neisseria meningitidis [Hao 2005]
- C182S (no activity); Neisseria meningitidis [Hao 2005]
- C914T (decrease in specific activity); Escherichia coli [Yang 2017]
- C914T/G1018A (no significant change in specific activity); Escherichia coli [Yang 2017]
- E134A (site-directed mutagenesis); Neisseria meningitidis [Joseph 2014]
- E282A (site-directed mutagenesis); Neisseria meningitidis [Joseph 2014]
- E282A/T285A (site-directed mutagenesis); Neisseria meningitidis [Joseph 2014]
- G1018A (no significant change in specific activity); Escherichia coli [Yang 2017]
- G133V (naturally occuring mutation of the enzyme causing impaired enzyme activity and the enzyme-deficiency phenotype); Homo sapiens [van Karnebeek 2016]
- G283A (no significant change in specific activity); Escherichia coli [Yang 2017]
- K131Q (naturally occuring mutation of the enzyme causing impaired enzyme activity and the enzyme-deficiency phenotype); Homo sapiens [van Karnebeek 2016]
- P189L (naturally occuring mutation of the enzyme causing impaired enzyme activity and the enzyme-deficiency phenotype); Homo sapiens [van Karnebeek 2016]
- T285A (site-directed mutagenesis); Neisseria meningitidis [Joseph 2014]
- T285F (site-directed mutagenesis); Neisseria meningitidis [Joseph 2014]
- T74C (increase in specific activity); Escherichia coli [Yang 2017]
- T74C/A506G (increase in specific activity); Escherichia coli [Yang 2017]
- Y188H (naturally occuring mutation of the enzyme causing impaired enzyme activity and the enzyme-deficiency phenotype); Homo sapiens [van Karnebeek 2016]

Subunits:
- structure comparisons; Moritella viscosa [Berg 2015]
- the enzyme contains an antifreeze protein like (AFPL) domain, which extends from the C-terminal of the (beta/alpha)8 barrel containing the active site and contributes a highly conserved arginine, Arg314, into the active site of the opposing monomer chain; Neisseria meningitidis [Joseph 2013]
- the enzyme structure has a distinct domain architecture 4 without a cystathionine-beta-synthase domain (cystathionine-beta-synthetase domain), unlike domain architecture 3. The arginine essential for catalysis, that is present in antifreeze-like domain (block X), is not fully conserved in NeuB, but is replaced by a serine in domain architectures 3 and 4, three-dimensional structure comparison, and secondary structure element comparisons, detailed overview; Idiomarina loihiensis [Garcia Garcia 2015]
- x * 43300, His-tagged recombinant enzyme, MALDI-TOF MS; Campylobacter jejuni [Sundaram 2004]
- dimer (2 * 38987, electrospray ionisation mass spectrometry); Streptococcus agalactiae [Suryanti 2003]
- dimer (2 * 39000, SDS-PAGE); Neisseria meningitidis [Hao 2005]
- dimer (2 * 52000, SDS-PAGE); Escherichia coli [Komaki 1997]
- homodimer (2 * 38935, sequence calculation, 2 * 38000, about, recombinant enzyme, SDS-PAGE); Moritella viscosa [Berg 2015]
- homodimer (2 * 45000, about, recombinant enzyme, SDS-PAGE, 2 * 41000, about, recombinant enzyme, HPLC/MS/ESI); Idiomarina loihiensis [Garcia Garcia 2015]
- homodimer (the enzyme comprises two distinct domains, an N-terminal catalytic (beta/alpha)8 barrel linked to a C-terminal antifreeze protein-like (AFPL) domain. Loss of the AFPL domain destabilizes the dimeric form of the enzyme nd renders it inactive. The AFPL domain plays a critical role for both the catalytic function and quaternary structure stability of N-acetylneuraminic acid synthase. The enzyme mutant G272Term lacking the AFPL domain is partly monomeric); Neisseria meningitidis [Joseph 2014]
- monomer (1 * 38629, calculated from amino acid sequence); Neisseria meningitidis [Hao 2005]
- monomer (1 * 38649, ESI-MS); Neisseria meningitidis [Hao 2005]
- tetramer (4 * 40538, LC-MS analysis); Escherichia coli [Hwang 2002]
- tetramer (ESI-MS, possibly dimer of dimers); Escherichia coli, Streptococcus agalactiae [Huang 2005]

Molecular weight:
- 106000 Da (gel filtration); Escherichia coli [Komaki 1997]
- 135000 Da (recombinant protein containing a hexahistidine tag at the N-terminus, gel filtration); Escherichia coli [Hwang 2002]
- 160000 Da (ESI-MS); Escherichia coli, Streptococcus agalactiae [Huang 2005]
- 38000 Da; Moritella viscosa [Berg 2015]
- 38629 Da (1 * 38629, calculated from amino acid sequence); Neisseria meningitidis [Hao 2005]
- 38630 Da (calculated from amino acid sequence); Neisseria meningitidis [Hao 2005]
- 38649 Da (1 * 38649, ESI-MS); Neisseria meningitidis [Hao 2005]
- 38650 Da (ESI-MS); Neisseria meningitidis [Hao 2005]
- 38987 Da (2 * 38987, electrospray ionisation mass spectrometry); Streptococcus agalactiae [Suryanti 2003]
- 39000 Da (2 * 39000, SDS-PAGE); Neisseria meningitidis [Hao 2005]
- 40538 Da (4 * 40538, LC-MS analysis); Escherichia coli [Hwang 2002]
- 41000 Da; Idiomarina loihiensis [Garcia Garcia 2015]
- 43300 Da (x * 43300, His-tagged recombinant enzyme, MALDI-TOF MS); Campylobacter jejuni [Sundaram 2004]
- 45000 Da; Idiomarina loihiensis [Garcia Garcia 2015]
- 52000 Da (2 * 52000, SDS-PAGE); Escherichia coli [Komaki 1997]
- 74000 Da (recombinant enzyme, gel filtration); Moritella viscosa [Berg 2015]
- 78000 Da (SDS-PAGE); Neisseria meningitidis [Hao 2005]
- 78000 Da (gel filtration); Streptococcus agalactiae [Suryanti 2003]
- 95000 Da (gel filtration); Idiomarina loihiensis [Garcia Garcia 2015]

pH optimum:
- 7; Streptococcus agalactiae, Idiomarina loihiensis [Suryanti 2003, Garcia Garcia 2015]
- 7.3 (recombinant enzyme); Moritella viscosa [Berg 2015]
- 7.5; Escherichia coli, Neisseria meningitidis [Vann 1997, Hao 2005]
- 7.5 (assay at); Neisseria meningitidis [Joseph 2014]
- 8.3 (in Tris buffer); Neisseria meningitidis [Blacklow 1962]

pH range:
- 4-12 (pH 4.0: about 50% of maximal activity, pH 12.0: about 40% of maximal activity); Escherichia coli [Komaki 1997]
- 6.5-10 (pH 6.5: about 40% of maximal activity, pH 10.0: about 60% of maximal activity); Neisseria meningitidis [Blacklow 1962]
- 7-10 (activity range, inactive at pH 6.5, profile overview); Moritella viscosa [Berg 2015]
- 7-9; Neisseria meningitidis [Hao 2005]

Temperature optimum:
- 30 °C (recombinant enzyme); Moritella viscosa [Berg 2015]
- 35 °C; Escherichia coli [Komaki 1997]
- 37 °C; Neisseria meningitidis [Hao 2005]
- 40 °C; Idiomarina loihiensis [Garcia Garcia 2015]
- 45 °C; Escherichia coli [Vann 1997]

Temperature range:
- 10-70 °C; Neisseria meningitidis [Hao 2005]
- 20-60 °C (about 60% of maximal activity at 20°C and at 60°C); Escherichia coli [Komaki 1997]
- 5-50 °C (the relative enzyme activity is approximately 20% at 5°C, and increasing to a maximum at around 30°C, and decreases rapidly above 30°C, no activity remains at 55°C. The enzyme from a psychrophilic bacterium, MvNeuB, is less stable at higher temperature and has a high catalytic activity at lower temperature compared to mesophilic counterparts. MvNeuB is a typical cold adapted enzyme); Moritella viscosa [Berg 2015]

Enzyme: EC 2.5.1.56: N-acetylneuraminate synthase.
Class: Transferases > Transferring alkyl or aryl groups, other than methyl groups > Transferring alkyl or aryl groups, other than methyl groups (only sub-subclass identified to date)
Synonyms: (NANA) condensing enzyme, EC 4.1.3.19, N-acetylneuraminate lyase synthase, N-acetylneuraminate pyruvate-lyase (pyruvate-phosphorylating), N-acetylneuraminic acid condensing enzyme, N-acetylneuraminic acid synthase, NANA condensing enzyme, NANA synthase, NANAS, NANS, NeuAc synthase, NeuB, NeuB1, NeuNAc synthase, NmeNANAS, sialic acid synthase, synthase, N-acetylneuraminate
BRENDA pathways: metabolism of amino sugars and derivatives
KEGG pathways: Amino sugar and nucleotide sugar metabolism
MetaCyc pathways: CMP-N-acetylneuraminate biosynthesis II (bacteria)
Protein:
- Neisseria meningitidis PRM102, Neisseria meningitidis, Neisseria meningitidis 60E, Escherichia coli, Escherichia coli K1, Escherichia coli K1-M12, Streptococcus agalactiae, Campylobacter jejuni, Staphylococcus hominis [Masson 1983, Blacklow 1962, Brossmer 1980, Vann 1997, Komaki 1997, Tabata 2002, Hwang 2002, Suryanti 2003, Sundaram 2004, Huang 2005, Gunawan 2005, Hao 2005, Ishikawa 2010, Zhao 2019, Yang 2017, Alwassil 2019]
- NCTC; Campylobacter jejuni, Campylobacter jejuni NCTC [Linton 2000]
- serogroup B strain M986; Neisseria meningitidis [Masson 1983]
- A0A090IMH4 (gene MvNeuB); Moritella viscosa [Berg 2015]
- E0NCD4; Neisseria meningitidis [Liu 2009]
- NANS (Q9NR45) (gene NANS); Homo sapiens [van Karnebeek 2016]
- nansa (Q6P0K4) (gene NANS); Danio rerio [van Karnebeek 2016]
- neuB1 (Q93MP9); Campylobacter jejuni [Fierfort 2008]
- siaC (Q5R082) (gene siaC); Idiomarina loihiensis, Idiomarina loihiensis L2-TR [Garcia Garcia 2015]
- synC (H2VFG5) (serotype B, gene synC); Neisseria meningitidis, Neisseria meningitidis MC58 [Joseph 2013, Joseph 2014]

References:
[Masson 1983] Masson, L.; Holbein, B.E. Physiology of sialic acid capsular polysaccharide synthesis in serogroup B Neisseria meningitidis (1983), J. Bacteriol., 154, 728-736.
[Blacklow 1962] Blacklow, R.S.; Warren, L. Biosynthesis of sialic acids by Neisseria meningitidis (1962), J. Biol. Chem., 237, 3520-3526.
[Brossmer 1980] Brossmer, R.; Rose, U. Enzymic synthesis of 5-acetamido-9-azido-3,5,9-trideoxy-D-glycero-D-galacto-2-nonulosonic acid, a 9-azido-9-deoxy derivative of N-acetylneuraminic acid (1980), Biochem. Biophys. Res. Commun., 96, 1282-1289.
[Vann 1997] Vann, W.F.; Tavarez, J.J.; Crowley, J.; Vimr, E.; Silver, R.P. Purification and characterization of the Escherichia coli K1 neuB gene product N-acetylneuraminic acid synthetase (1997), Glycobiology, 7, 697-701.
[Komaki 1997] Komaki, E.; Ohta, Y.; Tsukada, Y. Purification and characterization of N-acetylneuraminate synthase from Escherichia coli K1-M12 (1997), Biosci. Biotechnol. Biochem., 61, 2046-2050.
[Tabata 2002] Tabata, K.; Koizumi, S.; Endo, T.; Ozaki, A. Production of N-acetyl-D-neuraminic acid by coupling bacteria expressing N-acetyl-D-glucosamine 2-epimerase and N-acetyl-D-neuraminic acid synthetase (2002), Enzyme Microb. Technol., 30, 327-333.
[Hwang 2002] Hwang, T.S.; Hung, C.H.; Teo, C.F.; Chen, G.T.; Chang, L.S.; Chen, S.F.; Chen, Y.J.; Lin, C.H. Structural characterization of Escherichia coli sialic acid synthase (2002), Biochem. Biophys. Res. Commun., 295, 167-173.
[Linton 2000] Linton, D.; Karlyshev, A.V.; Hitchen, P.G.; Morris, H.R.; Dell, A.; Gregson, N.A.; Wren, B.W. Multiple N-acetyl neuraminic acid synthetase (neuB) genes in Campylobacter jejuni: identification and characterization of the gene involved in sialylation of lipo-oligosaccharide (2000), Mol. Microbiol., 35, 1120-1134.
[Suryanti 2003] Suryanti, V.; Nelson, A.; Berry, A. Cloning, over-expression, purification, and characterization of N-acetylneuraminate synthase from Streptococcus agalactiae (2003), Protein Expr. Purif., 27, 346-356.
[Sundaram 2004] Sundaram, A.K.; Pitts, L.; Muhammad, K.; Wu, J.; Betenbaugh, M.; Woodard, R.W.; Vann, W.F. Characterization of N-acetylneuraminic acid synthase isoenzyme 1 from Campylobacter jejuni (2004), Biochem. J., 383, 83-89.
[Huang 2005] Huang, H.H.; Liao, H.K.; Chen, Y.J.; Hwang, T.S.; Lin, Y.H.; Lin, C.H. Structural characterization of sialic acid synthase by electrospray mass spectrometry--a tetrameric enzyme composed of dimeric dimers (2005), J. Am. Soc. Mass Spectrom., 16, 324-332.
[Gunawan 2005] Gunawan, J.; Simard, D.; Gilbert, M.; Lovering, A.L.; Wakarchuk, W.W.; Tanner, M.E.; Strynadka, N.C. Structural and mechanistic analysis of sialic acid synthase NeuB from Neisseria meningitidis in complex with Mn2+, phosphoenolpyruvate, and N-acetylmannosaminitol (2005), J. Biol. Chem., 280, 3555-3563.
[Hao 2005] Hao, J.; Balagurumoorthy, P.; Sarilla, S.; Sundaramoorthy, M. Cloning, expression, and characterization of sialic acid synthases (2005), Biochem. Biophys. Res. Commun., 338, 1507-1514.
[Fierfort 2008] Fierfort, N.; Samain, E. Genetic engineering of Escherichia coli for the economical production of sialylated oligosaccharides (2008), J. Biotechnol., 134, 261-265.
[Liu 2009] Liu, F.; Lee, H.J.; Strynadka, N.C.; Tanner, M.E. Inhibition of Neisseria meningitidis sialic acid synthase by a tetrahedral intermediate analogue (2009), Biochemistry, 48, 9194-9201.
[Ishikawa 2010] Ishikawa, M.; Koizumi, S. Microbial production of N-acetylneuraminic acid by genetically engineered Escherichia coli (2010), Carbohydr. Res., 345, 2605-2609.
[Joseph 2013] Joseph, D.D.; Jiao, W.; Parker, E.J. Arg314 is essential for catalysis by N-acetyl neuraminic acid synthase from Neisseria meningitidis (2013), Biochemistry, 52, 2609-2619.
[Berg 2015] Berg, T.O.; Gurung, M.K.; Altermark, B.; Smalas, A.O.; Raeder, I.L. Characterization of the N-acetylneuraminic acid synthase (NeuB) from the psychrophilic fish pathogen Moritella viscosa (2015), Carbohydr. Res., 402, 133-145.
[Garcia Garcia 2015] Garcia Garcia, M.I.; Lau, K.; von Itzstein, M.; Garcia Carmona, F.; Sanchez Ferrer, A. Molecular characterization of a new N-acetylneuraminate synthase (NeuB1) from Idiomarina loihiensis (2015), Glycobiology, 25, 115-123.
[van Karnebeek 2016] van Karnebeek, C.D.; Bonafe, L.; Wen, X.Y.; Tarailo-Graovac, M.; Balzano, S.; Royer-Bertrand, B.; Ashikov, A.; Garavelli, L.; Mammi, I.; Turolla, L.; Breen, C.; Donnai, D.; Cormier, V.; Heron, D.; Nishimura, G.; Uchikawa, S.; Campos-Xavier, B.; Rossi, A.; Hennet, T.; Brand-Arzamendi, K.; Rozmus, J. NANS-mediated synthesis of sialic acid is required for brain and skeletal development (2016), Nat. Genet., 48, 777-784.
[Joseph 2014] Joseph, D.D.; Jiao, W.; Kessans, S.A.; Parker, E.J. Substrate-mediated control of the conformation of an ancillary domain delivers a competent catalytic site for N-acetylneuraminic acid synthase (2014), Proteins, 82, 2054-2066.
[Zhao 2019] Zhao, L.; Tian, R.; Shen, Q.; Liu, Y.; Liu, L.; Li, J.; Du, G. Pathway engineering of Bacillus subtilis for enhanced N-acetylneuraminic acid production via whole-cell biocatalysis (2019), Biotechnol. J., 14, 1800682 .
[Yang 2017] Yang, P.; Wang, J.; Pang, Q.; Zhang, F.; Wang, J.; Wang, Q.; Qi, Q. Pathway optimization and key enzyme evolution of N-acetylneuraminate biosynthesis using an in vivo aptazyme-based biosensor (2017), Metab. Eng., 43, 21-28 .
[Alwassil 2019] Alwassil, O.; Chandrashekharappa, S.; Nayak, S.; Venugopala, K. Design, synthesis, and structural elucidation of novel NmeNANAS inhibitors for the treatment of meningococcal infection (2019), PLoS ONE, 14, e0223413 .